Equation: triacontanoate + reduced [NADPH--hemoprotein reductase] + O2 = omega-hydroxy-triacontanoate + oxidized [NADPH--hemoprotein reductase] + H2O + H(+)
Left side:
- triacontanoate: CHEBI:31004; formula C30H59O2, charge -1; SMILES CCCCCCCCCCCCCCCCCCCCCCCCCCCCCC(=O)[O-]
- reduced [NADPH--hemoprotein reductase]: GENERIC:11964; reactive part FMNH2 (CHEBI:57618)
- O2 [dioxygen]: CHEBI:15379; formula O2, charge 0; SMILES O=O
Right side:
- omega-hydroxy-triacontanoate [ω-hydroxytriacontanoate]: CHEBI:76044; formula C30H59O3, charge -1; SMILES O=C([O-])CCCCCCCCCCCCCCCCCCCCCCCCCCCCCO
- oxidized [NADPH--hemoprotein reductase]: GENERIC:11965; reactive part FMN (CHEBI:58210)
- H2O [water]: CHEBI:15377; formula H2O, charge 0; SMILES O
- H(+) [hydron]: CHEBI:15378; formula H, charge 1; SMILES [H+]
Reaction SMILES (left to right): CCCCCCCCCCCCCCCCCCCCCCCCCCCCCC(=O)[O-].CC1=C(C)C=C2C(=C1)NC1=C(NC(=O)NC1=O)N2C[C@H](O)[C@H](O)[C@H](O)COP(=O)([O-])[O-].O=O>>O=C([O-])CCCCCCCCCCCCCCCCCCCCCCCCCCCCCO.CC1=C(C)C=C2C(=C1)/N=C1/C(=O)[N-]C(=O)N=C1N2C[C@H](O)[C@H](O)[C@H](O)COP(=O)([O-])[O-].[H]O[H].[H+]
Status: approved, chemically balanced.
Specific form of: an omega-methyl-ultra-long-chain fatty acid + reduced [NADPH--hemoprotein reductase] + O2 = an omega-hydroxy-ultra-long-chain fatty acid + oxidized [NADPH--hemoprotein reductase] + H2O + H(+) (RHEA:63376)

Enzymes curated in Swiss-Prot (1 proteins, 1 organisms):
- Homo sapiens (Human): CYP4F22 (Q6NT55; physiological direction left-to-right; experimental; PMID:26056268)

Literature: PMID:26056268

Enzyme classification: EC 1.14.14.177, ultra-long-chain fatty acid omega-hydroxylase
Cross-references: MetaCyc RXN-20353
Rhea entry RHEA:50336.
